UNC119: innate immunity interactions
Curated in InnateDB. Organism: Homo sapiens.

- ARL2 interacts with UNC119 (physical association). affinity chromatography technology, PMID 12527357; two hybrid, PMID 25416956
- CCL18 interacts with UNC119 (physical association). two hybrid, PMID 16169070